Curated chemical-gene interactions, Comparative Toxicogenomics Database
Organism: Mus musculus

Interactions in context:
- the compound inhibits the reaction [Kynurenic Acid inhibits the reaction [lipopolysaccharide, E coli O55-B5 results in increased expression of IL1B protein]] (PMID 35123988)
- the compound inhibits the reaction [Kynurenic Acid inhibits the reaction [lipopolysaccharide, E coli O55-B5 results in increased expression of TNF protein]] (PMID 35123988)

Compound: methyl 5-((tert-butylcarbamothioylhydrazinylidene)methyl)-1-(2,4-difluorophenyl)pyrazole-4-carboxylate (MeSH C577639)
